Type: protein
Organism: Homo sapiens

Curated causal relations that act on it:
1. Blood vessel damage (stimulus) up-regulates [this protein] (indirect).
  Evidence (PMID 32665005; Homo sapiens, blood plasma): During vascular injury, TF is exposed to the blood, where it functions as a cofactor for the circulating zymogen factor VII (FVII). This TF:FVIIa complex can then bind and activate either factor IX (FIX) or factor X (FX), triggering a cascade that generates fibrin and activates platelets, resulting in a hemostatic plug at the site of injury.
2. PRKCA (Protein kinase C alpha type) up-regulates [this protein] by phosphorylation at Ser285 (RKAGVGQsWKENSPL).
  Evidence (PMID 23195225; Homo sapiens): We previously showed that the phosphorylation of ser253 within the cytoplasmic domain of human [this protein] (tf) initiates the incorporation and release of this protein into cell-derived microparticles. Furthermore, subsequent phosphorylation of ser258 terminates this process. The phosphorylation of ser253 is known to be mediated by protein kinase c_
3. NfKb-p65/p50 (complex: NFKB1, RELA) increases the expression of [this protein] by transcriptional regulation (indirect).
  Evidence (PMID 12744731; Homo sapiens, HUVEC cell): In conclusion, NF-kappaB could be activated promptly after HUVEC incubated with TNF-alpha, then it was bound to TF promotor to start the TF transcription, TF mRNA expression was upregulated, that leaded to the increase of TF expression on the HUVEC surface and activated the coagulation cascade.
4. MAPK14 (Mitogen-activated protein kinase 14) down-regulates [this protein] by phosphorylation at Ser290 (GQSWKENsPLNVS).
  Evidence (PMID 23195225; Homo sapiens): We previously showed that the phosphorylation of ser253 within the cytoplasmic domain of human [this protein] (tf) initiates the incorporation and release of this protein into cell-derived microparticles. Furthermore, subsequent phosphorylation of ser258 terminates this process. Our current study has identified p38_ as a major kinase, responsible for the phosphorylation of ser258 within the cytoplasmic domain of tf

Regulated entity: F3
Identifier: P13726
Protein name: Tissue factor